EC 1.1.3.5: hexose oxidase

Class: Oxidoreductases (EC 1.-.-.-) > Acting on the CH-OH group of donors (EC 1.1.-.-) > With oxygen as acceptor (EC 1.1.3.-)
Reaction catalysed:
- beta-D-glucose + O2 = D-glucono-1,5-lactone + H2O2
Rhea reactions: beta-D-glucose + O2 = D-glucono-1,5-lactone + H2O2 (RHEA:11428); D-galactose + O2 = D-galactono-1,5-lactone + H2O2 (RHEA:59312); D-cellobiose + O2 = D-cellobiono-1,5-lactone + H2O2 (RHEA:59316); D-maltose + O2 = D-maltobiono-1,5-lactone + H2O2 (RHEA:59344); beta-lactose + O2 = lactobiono-1,5-lactone + H2O2 (RHEA:59352)
Comments:
- Also oxidizes D-galactose, D-mannose, maltose, lactose and cellobiose.
Cofactors recorded on its proteins: FAD (2)

Swiss-Prot proteins (2 in 2 organisms):
- Chondrus crispus (Carrageen Irish moss) (Polymorpha crispa): HOX (P93762)
- Microdochium nivale (Pink snow mold) (Lanosa nivalis): MnCO (I1SB12)
